Reaction: NADP+ + D-Ribose <-> H+ + NADPH + D-Ribono-1,4-lactone (SABIO-RK)

Canis familiaris: trans-1,2-dihydrobenzene-1,2-diol dehydrogenase (EC 1.3.1.20), DHDH (Q9TV68). Source: Identity of dimeric dihydrodiol dehydrogenase as NADP(+)-dependent D-xylose dehydrogenase in pig liver (PMID 11306093).
  - D-Ribose + NADP+ => NADPH + D-Ribono-1,4-lactone + H+; tissue liver; rate law Sequential ordered Bi Bi; pH 7.5, 25 °C; concentration(NADP+) 0.00025 M, Vmax 9.333e-05 mol s^-1 g^-1, Km(D-Ribose) 0.0073 M
Macaca fuscata: trans-1,2-dihydrobenzene-1,2-diol dehydrogenase (EC 1.3.1.20), DHDH (Q7JK39). Source: Identity of dimeric dihydrodiol dehydrogenase as NADP(+)-dependent D-xylose dehydrogenase in pig liver (PMID 11306093).
  - NADP+ + D-Ribose => D-Ribono-1,4-lactone + NADPH + H+; tissue kidney; rate law Sequential ordered Bi Bi; pH 7.5, 25 °C; Km(D-Ribose) 0.026 M, Vmax 0.0001 mol s^-1 g^-1, concentration(NADP+) 0.00025 M
Oryctolagus cuniculus: trans-1,2-dihydrobenzene-1,2-diol dehydrogenase (EC 1.3.1.20), DHDH (Q9TV70). Source: Identity of dimeric dihydrodiol dehydrogenase as NADP(+)-dependent D-xylose dehydrogenase in pig liver (PMID 11306093).
  - D-Ribose + NADP+ => D-Ribono-1,4-lactone + NADPH + H+; tissue lens; rate law Sequential ordered Bi Bi; pH 7.5, 25 °C; Km(D-Ribose) 0.01 M, Vmax 8.167e-05 mol s^-1 g^-1, concentration(NADP+) 0.00025 M
Sus scrofa: D-xylose 1-dehydrogenase (NADP+) (EC 1.1.1.179), DHDH (Q9TV69). Source: NADP(+)-dependent D-xylose dehydrogenase from pig liver. Purification and properties (PMID 2327952).
  - NADP+ + D-Ribose => D-Ribono-1,4-lactone + NADPH + H+; tissue liver; pH 7.5, 30 °C; Vmax 8.667e-05 mol s^-1 g^-1, concentration(D-Ribose) 0.1 M, kcat 40 s^-1, concentration(NADP+) 0.0005 M, kcat/Km(D-Ribose) 1481 M^-1 s^-1, Km(D-Ribose) 0.027 M
Sus scrofa: trans-1,2-dihydrobenzene-1,2-diol dehydrogenase (EC 1.3.1.20), DHDH (Q9TV69). Source: Identity of dimeric dihydrodiol dehydrogenase as NADP(+)-dependent D-xylose dehydrogenase in pig liver (PMID 11306093).
  - NADP+ + D-Ribose => NADPH + H+ + D-Ribono-1,4-lactone; tissue liver; rate law Sequential ordered Bi Bi; pH 7.5, 25 °C; Vmax 4.5e-05 mol s^-1 g^-1, concentration(NADP+) 0.00025 M, Km(D-Ribose) 0.0033 M
Trichoderma reesei: D-xylose 1-dehydrogenase (NADP+) (EC 1.1.1.179).
  - NADP+ + D-Ribose => NADPH + H+ + D-Ribono-1,4-lactone; rate law Michaelis-Menten; recombinant; pH 8.1, 30 °C; Vmax/Km(D-Ribose) 43 M^-1 s^-1, kcat 6.2 s^-1, concentration(NADP+) 0.0008 M, Vmax 0.000141 katal g^-1, Km(D-Ribose) 0.145 M